Receptor: FCAMR
Organism: Homo sapiens
Protein name: High affinity immunoglobulin alpha and immunoglobulin mu Fc receptor

Ligands in cell-cell communication lists:
- NRG1 (Pro-neuregulin-1, membrane-bound isoform): listed by Cellinker (via LIANA), LIANA consensus